MNXR142774: DM mclPHA

Reaction: Medium-chain length Polyhydroxyalkanoate (Total) (MNXM12224) [side 1] = Medium-chain length Polyhydroxyalkanoate (Total) (MNXM12224) [side 2]
Mass and charge balanced. Transport between compartments.
Compounds:
- Medium-chain length Polyhydroxyalkanoate (Total) (MNXM12224; biggM:mclPHA)

The same reaction in each source database:
- BiGG DM_mclPHA_c (DM mclPHA): Medium-chain length Polyhydroxyalkanoate (Total) [model boundary] = Medium-chain length Polyhydroxyalkanoate (Total) [cytosol]
